Organism: Homo sapiens

Complexes listed under this subunit:
- [this subunit] x6 [PDB; PDB:4gkx]
- HT_DM_Cluster499: ENTPD6, ENTPD5, [this subunit], LMAN1L [Compleat; PMID 22036573]

Subunit: LMAN1